Reaction: Phosphatidylcholine(20:5(5Z,8Z,11Z,14Z,17Z)/18:2(9Z,12Z)) + 2 NADH + 2 Ferricytochrome b5 + O2 = Phosphatidylcholine(20:5(5Z,8Z,11Z,14Z,17Z)/18:3(9Z,12Z,15Z)) + 2 Ferrocytochrome b5 + 2 NAD(+) + 2 H2O
Not balanced or not checked.

The same reaction in each source database:
- BiGG: 2 H2O H2O + 2 Nicotinamide adenine dinucleotide + 2 Ferrocytochrome b5 + Phosphatidylcholine(20:5(5Z,8Z,11Z,14Z,17Z)/18:3(9Z,12Z,15Z)) = 2 Nicotinamide adenine dinucleotide - reduced + O2 O2 + 2 Ferricytochrome b5 + Phosphatidylcholine(20:5(5Z,8Z,11Z,14Z,17Z)/18:2(9Z,12Z))

Names: Omega-3 desaturase (20:5(5Z,8Z,11Z,14Z,17Z)/18:3(9Z,12Z,15Z))(PC sn-2)

Source identifiers: BiGG PCW3DS_EPA_ALNA_sn2_c
MetaNetX MNXR160441
